Lutropin alfa (USAN/INN)
KEGG drug D04824
Also called: Luveris (TN)

## Properties
- Type: Peptide
- Sequence: (alpha-subunit) APDVQDCPEC TLQENPFFSQ PGAPILQCMG CCFSRAYPTP LRSKKTMLVQ KNVTSESTCC VAKSYNRVTV MGGFKVENHT ACHCSTCYYH KS (beta-subunit) SREPLRPWCH PINAILAVEK EGCPVCITVN TTICAGYCPT MMRVLQAVLP PLPQVVCTYR DVRFESIRLP GCPRGVDPVV SFPVALSCRC GPCRRSTSDC GGPKDHPLTC DHPQLSGLLF L

## Efficacy
- Ovulation inducing agent, Luteinizing hormone/choriogonadotropin receptor agonist

## Targets
- LHCGR

## Pathways of the targets
- Neuroactive ligand-receptor interaction (hsa04080)
- Ovarian steroidogenesis (hsa04913)

## Classification
- Anatomical Therapeutic Chemical (ATC) classification > G GENITO URINARY SYSTEM AND SEX HORMONES > G03 SEX HORMONES AND MODULATORS OF THE GENITAL SYSTEM > G03G GONADOTROPINS AND OTHER OVULATION STIMULANTS > G03GA Gonadotropins > G03GA07 Lutropin alfa
- Target-based classification of drugs > G Protein-coupled receptors > Rhodopsin family > Lutropin-choriogonadotropic hormone > LHCGR
- New drug approvals in Europe [br08329.html] > European public assessment reports (EPAR) authorised medicine

## Comment
- Luteinizing hormone (human alfa-subunit reduced), complex with Luteinizing hormone (human beta-subunit reduced), glycoform alfa
- Treatment of chronic anovulation due to hypogonadotropic hypogonadism
- ATC code: G03GA07

## Cross-references
- CAS: 152923-57-4
- PubChem: 47206610
